# YBX1
Type: protein
Organism: Homo sapiens
Identifier: P67809
Protein name: Y-box-binding protein 1

Targets:
- YBX1 increases the expression of ABCB1 by transcriptional regulation (indirect). PMID 10644769
- YBX1 increases the expression of CDH1 by transcriptional regulation (indirect). PMID 17072343
- YBX1 increases the expression of CXCR4 by transcriptional regulation (indirect). PMID 17072343
- YBX1 increases the expression of NDRG1 by transcriptional regulation (indirect). PMID 17072343
- YBX1 represses the expression of ABCB1 by transcriptional regulation (indirect). PMID 17072343
- YBX1 represses the expression of MMP13 by transcriptional regulation (indirect). PMID 17822788
- YBX1 represses the expression of TYMS by transcriptional regulation (indirect). PMID 17072343